Phosphatidylethanolamine biosynthesis in Xanthomonas oryzae pv. oryzae (strain KACC10331 / KXO85)

Class: Phospholipid metabolism

Sub-pathway: phosphatidylethanolamine from CDP-diacylglycerol
Step 2 of 2: Phosphatidylserine decarboxylase proenzyme, gene psd (XOO3264), UniProt Q5GXQ3, EC 4.1.1.65
  a 1,2-diacyl-sn-glycero-3-phospho-L-serine + H(+) = a 1,2-diacyl-sn-glycero-3-phosphoethanolamine + CO2 [RHEA:20828]
  Cofactors: pyruvate
  Location: Cell membrane; Peripheral membrane protein
  Function: Catalyzes the formation of phosphatidylethanolamine (PtdEtn) from phosphatidylserine (PtdSer).
  Evidence for the pathway: by sequence model
